3,6,8-Trimethylallantoin + 2 H2O <=> N,N'-Dimethylurea + N-Methylurea + Glyoxylate
KEGG reaction R07982

[Equation]
3,6,8-Trimethylallantoin + 2 H2O <=> N,N'-Dimethylurea + N-Methylurea + Glyoxylate

[Compounds]
* H2O (C00001, H2O)
* Glyoxylate (C00048, C2H2O3)
* 3,6,8-Trimethylallantoin (C16362, C7H12N4O3)
* N-Methylurea (C16363, C2H6N2O)
* N,N'-Dimethylurea (C16364, C3H8N2O)

[Substrate-product pairs]
* Glyoxylate / 3,6,8-Trimethylallantoin (RC01791)
* 3,6,8-Trimethylallantoin / N-Methylurea (RC02108)
* 3,6,8-Trimethylallantoin / N,N'-Dimethylurea (RC02109)

[Pathways]
* Caffeine metabolism (map00232)
* Microbial metabolism in diverse environments (map01120)

[Comment]
* unclear reaction
